Curated chemical-gene interactions, Comparative Toxicogenomics Database
Organism: Homo sapiens

Effects on cell and tissue processes:
- the compound promotes the reaction [Acrylamide results in increased cell death], in Astrocytes, Cell Line, Tumor (PMID 27288850)
- the compound results in increased cell death, in Astrocytes, Cell Line, Tumor (PMID 27288850)

Compound: alpha-ethylacrolein (MeSH C033675)
